Organism: Homo sapiens
EC: 1.14.99.1

Function
Mediates the formation of prostaglandins from arachidonate. May have a role as a major mediator of inflammation and/or a role for prostanoid signaling in activity-dependent plasticity.

Enzyme or complex: PTGS2 homodimer complex (Prostaglandin G/H synthase 2, PTGS2, UniProt P35354)